Pathway figure: Mechanistic Studies and Modeling Reveal the Origin of Differential Inhibition of Gag Polymorphic Viruses by HIV-1 Maturation Inhibitors
Paper: Mechanistic Studies and Modeling Reveal the Origin of Differential Inhibition of Gag Polymorphic Viruses by HIV-1 Maturation Inhibitors. Zeyu Lin, et al. PLoS Pathog. 2016 Nov;12(11):e1005990. PMC5125710, F5

Caption: Models that depict the inhibition of mature virus formation by HIV-1 maturation inhibitors. Immature virus B is in equilibrium for binding to MI to produce MI-bound immature form A. In model 1, HIV protease can only cleave immature virus (form B) in the absence of MIs. The innate cleavage rate constant (k 1) is a function of Gag polymorphs. In model 2, HIV-1 protease may cleave CA/SP1 in either form A (bound) or form B (unbound) to produce mature virus C, thus the former pathway provides an escape mechanism for the formation of mature virus in the presence of MIs with rate constant k 2. This second cleavage rate constant (k 2) is a function of both MIs and Gag polymorph, and is derived from inclusion of MPI values from multiple (model 2a) or single (model 2b) cycle antiviral assays ().
